MNXR97779: 2-dehydropantoate 2-reductase

Reaction: H(+) (MNXM1) + NADPH (MNXM738702) + 2-dehydropantoate (MNXM959) = (R)-pantoate (MNXM593) + NADP(+) (MNXM5)
Mass and charge balanced.
EC numbers: 1.1.1.169 (2-dehydropantoate 2-reductase); 1.1.1.86 (ketol-acid reductoisomerase (NADP(+)))

The same reaction in each source database:
- BiGG DPR (2-dehydropantoate 2-reductase): Nicotinamide adenine dinucleotide phosphate + (R)-Pantoate = 2-Dehydropantoate + H+ + Nicotinamide adenine dinucleotide phosphate - reduced
- BiGG DPRm (2 dehydropantoate 2 reductase mitochondrial): Nicotinamide adenine dinucleotide phosphate + (R)-Pantoate = 2-Dehydropantoate + H+ + Nicotinamide adenine dinucleotide phosphate - reduced
- BiGG PNORn (Pantoate:NADP+ 2-oxidoreductase, nucleus): H+ + Nicotinamide adenine dinucleotide phosphate - reduced + 2-Dehydropantoate = Nicotinamide adenine dinucleotide phosphate + (R)-Pantoate
- KEGG R02472 ((R)-pantoate:NADP+ 2-oxidoreductase): (R)-Pantoate + NADP+ <=> 2-Dehydropantoate + NADPH + H+
- MetaCyc 2-DEHYDROPANTOATE-REDUCT-RXN: (R)-pantoate + NADP+ <= 2-dehydropantoate + NADPH + H+
- Rhea 16233: (R)-pantoate + NADP(+) = 2-dehydropantoate + NADPH + H(+)
- SABIO-RK 2405: NADP+ + (R)-Pantoate = H+ + NADPH + 2-Dehydropantoate
- ModelSEED rxn01790 ((R)-Pantoate:NADP+ 2-oxidoreductase; (R)-pantoate:NADP+ 2-oxidoreductase; 2-dehydropantoate 2-reductase; 2-dehydropantoate2-reductase; 2-ketopantoate reductase; 2-ketopantoic acid reductase; 2-oxopantoate reductase; Ketol-acid reductoisomerase; Pantoate:NADP+ 2-oxidoreductase; R02472; ketopantoate reductase; ketopantoic acid reductase): NADP + Pantoate = NADPH + H+ + 2-Dehydropantoate
- ModelSEED rxn30146 (2-DEHYDROPANTOATE-REDUCT-RXN.m; (R)-Pantoate:NADP+ 2-oxidoreductase; (R)-pantoate:NADP+ 2-oxidoreductase; 2-dehydropantoate 2-reductase; 2-dehydropantoate2-reductase; 2-ketopantoate reductase; 2-ketopantoic acid reductase; 2-oxopantoate reductase; Ketol-acid reductoisomerase; Pantoate:NADP+ 2-oxidoreductase; ketopantoate reductase; ketopantoic acid reductase): NADP + Pantoate = NADPH + H+ + 2-Dehydropantoate
- ModelSEED rxn35353 (Pantoate:NADP+ 2-oxidoreductase, nucleus; (R)-Pantoate:NADP+ 2-oxidoreductase; (R)-pantoate:NADP+ 2-oxidoreductase; 2-dehydropantoate 2-reductase; 2-dehydropantoate2-reductase; 2-ketopantoate reductase; 2-ketopantoic acid reductase; 2-oxopantoate reductase; Ketol-acid reductoisomerase; Pantoate:NADP+ 2-oxidoreductase; R_PNORn; ketopantoate reductase; ketopantoic acid reductase): NADP + Pantoate = NADPH + H+ + 2-Dehydropantoate
- ModelSEED rxn37906 (2-DEHYDROPANTOATE-REDUCT-RXN.d; (R)-Pantoate:NADP+ 2-oxidoreductase; (R)-pantoate:NADP+ 2-oxidoreductase; 2-dehydropantoate 2-reductase; 2-dehydropantoate2-reductase; 2-ketopantoate reductase; 2-ketopantoic acid reductase; 2-oxopantoate reductase; Ketol-acid reductoisomerase; Pantoate:NADP+ 2-oxidoreductase; ketopantoate reductase; ketopantoic acid reductase): NADP + Pantoate = NADPH + H+ + 2-Dehydropantoate
